DTMP biosynthesis via salvage pathway in Mus musculus (Mouse)

Class: Pyrimidine metabolism

Sub-pathway: dTMP from thymine
Step 1 of 2: Thymidine phosphorylase, gene Tymp, UniProt Q99N42, EC 2.4.2.4
  thymidine + phosphate = 2-deoxy-alpha-D-ribose 1-phosphate + thymine [RHEA:16037]
  Function: Catalyzes the reversible phosphorolysis of thymidine. The produced molecules are then utilized as carbon and energy sources or in the rescue of pyrimidine bases for nucleotide synthesis (By similarity).
